Ttyh2 (MGI:MGI:2157091)
Organism: Mus musculus
Type: Gene Ontology causal activity model

Other statements:
- Ttyh2 (located in membrane) [sequence similarity: PMID 11597145]